beta-Rhodomycin
KEGG compound C18642
Also called: Rhodomycin B

[Properties]
- Formula: C28H33NO10
- Exact mass: 543.2104
- Mol weight: 543.56

[Reactions]
- 15-Demethoxy-epsilon-rhodomycin + Oxygen + 2 Glutathione <=> beta-Rhodomycin + CO2 + H2O + Glutathione disulfide (R09338)

[Pathways]
- Biosynthesis of type II polyketide products (map01057)
- Biosynthesis of secondary metabolites (map01110)

[Classification]
- Lipids > PK  Polyketides > PK13 Aromatic polyketides > PK1305 Anthracyclinones
- Secondary metabolites in pathway maps [br08011.html] > Biosynthetic pathways and modules of secondary metabolites

[Cross-references]
- CAS: 1404-52-0
- PubChem: 124489316
- KNApSAcK: C00018600
